Organism: Thermosipho melanesiensis (strain DSM 12029 / CIP 104789 / BI429)

Member: Bifunctional protein GlmU, gene glmU (Tmel_0160), UniProt A6LJD6, EC 2.7.7.23, 2.3.1.157
  alpha-D-glucosamine 1-phosphate + acetyl-CoA = N-acetyl-alpha-D-glucosamine 1-phosphate + CoA + H(+) [RHEA:13725]
  N-acetyl-alpha-D-glucosamine 1-phosphate + UTP + H(+) = UDP-N-acetyl-alpha-D-glucosamine + diphosphate [RHEA:13509]
  Cofactors: Mg(2+)
  Location: Cytoplasm
  Evidence for the pathway: by sequence model

Pathway: LPS lipid A biosynthesis (bacterial outer membrane biogenesis) in Thermosipho melanesiensis (strain DSM 12029 / CIP 104789 / BI429).
